# MusI (MusI) Superfamily (Transporter Classification Database)

The MusI superfamily includes 8 families, all listed under TC# 9.B.28. These proteins usually have 5, 6 or 7 TMSs, but their functions are unknown although postulated. MusI homologues may be auxiliary proteins of ABC systems. The MusI superfamily may include TC family 9.A.22, but this has not been proven.
9.A.22 - The Putative Bacillus Transporter or Unknown Function (BTUF) Family
9.B.28 - The Putative Essential Component of the MusEFGKI ABC Transporter, MusI (MusI) Family